Organism: Homo sapiens
Source: HPMR, subclass

Members (6):
1. CSF3R, IL12RB2, IL31RA, IL6ST, LIFR, OSMR

Category: OSMR(Cytokine Type 1 receptors)